Pentalenolactone F
KEGG compound C20397

Properties:
  Formula: C15H18O5
  Exact mass: 278.1154
  Mol weight: 278.30

Reactions:
  Pentalenolactone E + 2-Oxoglutarate + Oxygen <=> Pentalenolactone F + Succinate + CO2 (R10144, EC 1.14.11.36)
  Pentalenolactone D + 2 2-Oxoglutarate + 2 Oxygen <=> Pentalenolactone F + 2 Succinate + 2 CO2 + H2O (R10145, EC 1.14.11.36)
  Pentalenolactone F + Oxygen + 2 Reduced ferredoxin + 2 H+ <=> Pentalenolactone + 2 Oxidized ferredoxin + 2 H2O (R10162, EC 1.14.19.8)

Pathways:
  Biosynthesis of various antibiotics (map00998)
  Metabolic pathways (map01100)
  Biosynthesis of secondary metabolites (map01110)

Modules:
  Pentalenolactone biosynthesis, farnesyl-PP => pentalenolactone (M00819)

Classification:
  Lipids > PR  Prenol lipids > PR01 Isoprenoids > PR0103 C15 isoprenoids (sesquiterpenes) > PR010374 Pentalenane sesquiterpenoids

Cross-references:
  CAS: 85416-36-0
  PubChem: 163312135
  PDB-CCD: 7PF[PDBj]
